Pathway figure: Ion channels as a therapeutic target for renal fibrosis
Paper: Ion channels as a therapeutic target for renal fibrosis. Peng Yan, et al. Front Physiol. 2022;13:1019028. PMC9581181, F2
Text mining of the figure suggests these Homo sapiens genes: TRPC6, MTOR, CAT, ORAI1, SMAD3, SMAD2, NLRP3, TRPM7, TRPV1
Text mining of the figure suggests these Mus musculus genes: Trpc6, Mtor, Cat, Orai1, Smad3, Smad2, Myc, Nlrp3, Trpm7, Trpv1

Caption: Regulation of CRAC, P2XR, TRP channels. (1) GPCR activates PLC, then further decompose the phosphorylated PIP2 into DAG and IP3. IP3 acts on IP3R on the ER, triggering Ca2+ release leading to depletion, which is sensed by STIM and then binds and activates the ORAI pore-forming channel CRAC, facilitating Ca2+ entry. Enhanced Ca2+ promotes the phosphorylation of Smad2/3 to enhance the TGF-β1 signaling pathway, and binds to calcineurin and promotes NFAT activity. (2) Activated P2X7R induces NLRP3 inflammasome activation by K+ efflux and catalyzes pro-IL -1β cleavage to IL-1β, which not only promotes the TGF signaling pathway but also enhances c-myc transcriptional enhancement of fibrosis. (3) TRPC6 promotes the fibrotic process by enhancing AKT-mTOR and ERK1/2 pathways as well as the calcineurin/NFAT pathway. DAG: diacylglycerol; GPCR: G protein coupled receptor; IP3: 1, 4, 5-triphosphoinositol; IP3R: inositol 1,4,5-triphate receptor; PIP2: phosphorylated phosphatidylinositol 4, 5-diphosphate; PLC: phospholipase C; NFATs: nuclear factor of activated T cells; IL-1β: Interleukin-1β; NLRP3: nucleotide-binding oligomerization domain-like receptor family pyrin domain-containing-3.
